Drug group: Tiletamine
KEGG drug group DG01380

Class:
* Neuropsychiatric agent
* DG01498  NMDA receptor antagonist

Members:
* D08596  Tiletamine (INN)
* D06146  Tiletamine hydrochloride (USP)
